Reaction: glutaryl-CoA (MNXM1104451) + an oxidized electron-transfer flavoprotein (MNXM53428) = a reduced electron-transfer flavoprotein (MNXM2229) + (2E)-glutaconyl-CoA (MNXM725881)
Not balanced or not checked.
Compounds:
- glutaryl-CoA (MNXM1104451; chebi:57378), C26H37N7O19P3S, charge -5, SMILES CC(C)(COP(=O)([O-])OP(=O)([O-])OC[C@H]1O[C@@H](N2C=NC3=C2N=CN=C3N)[C@H](O)[C@@H]1OP(=O)([O-])[O-])[C@@H](O)C(=O)NCCC(=O)NCCSC(=O)CCCC(=O)[O-]
- an oxidized electron-transfer flavoprotein (MNXM53428; metacycM:ETF-Oxidized), C13H10N4O2*, charge -1, SMILES [*]CN1C2=CC(C)=C(C)C=C2N=C2C(=O)[N-]C(=O)N=C21
- a reduced electron-transfer flavoprotein (MNXM2229; metacycM:ETF-Reduced), C13H13N4O2*, charge 0, SMILES [*]CN1C2=C(C=C(C)C(C)=C2)NC2=C1NC(=O)NC2=O
- (2E)-glutaconyl-CoA (MNXM725881; chebi:57353), C26H35N7O19P3S, charge -5, SMILES CC(C)(COP(=O)([O-])OP(=O)([O-])OC[C@H]1O[C@@H](N2C=NC3=C2N=CN=C3N)[C@H](O)[C@@H]1OP(=O)([O-])[O-])[C@@H](O)C(=O)NCCC(=O)NCCSC(=O)/C=C/CC(=O)[O-]

The same reaction in each source database:
- MetaCyc: glutaryl-CoA + an oxidized electron-transfer flavoprotein + H+ <=> (E)-glutaconyl-CoA + a reduced electron-transfer flavoprotein
- ModelSEED: H+ + Glutaryl-CoA + ETF-Oxidized = Glutaconyl-1-CoA + ETF-Reduced

Names: glutaryl-CoA dehydrogenase; GLUTARYL-COA-DEHYDROG-RXN.c
EC numbers: 1.3.8.-
Source identifiers: MetaCyc GLUTARYL-COA-DEHYDROG-RXN, ModelSEED rxn19839
MetaNetX MNXR115931
